# bifunctional enzyme CysN/CysC
KEGG ortholog K00955
Symbol: cysNC
EC: 2.7.7.4, 2.7.1.25

Reactions catalysed:
- ATP + Adenylyl sulfate <=> ADP + 3'-Phosphoadenylyl sulfate (R00509)
- ATP + Sulfate <=> Diphosphate + Adenylyl sulfate (R00529)
- ATP + Adenylyl selenate <=> ADP + 3'-Phosphoadenylyl selenate (R04928)
- ATP + Selenate <=> Diphosphate + Adenylyl selenate (R04929)

Pathways:
- Purine metabolism (map00230)
- Monobactam biosynthesis (map00261)
- Selenocompound metabolism (map00450)
- Sulfur metabolism (map00920)
- Metabolic pathways (map01100)
- Biosynthesis of secondary metabolites (map01110)
- Microbial metabolism in diverse environments (map01120)
- Sulfur cycle (map01320)

Modules:
- Assimilatory sulfate reduction, sulfate => H2S (M00176)

Functional classification:
- Enzymes > 2. Transferases > 2.7  Transferring phosphorus-containing groups > 2.7.1  Phosphotransferases with an alcohol group as acceptor > 2.7.1.25  adenylyl-sulfate kinase
- Enzymes > 2. Transferases > 2.7  Transferring phosphorus-containing groups > 2.7.7  Nucleotidyltransferases > 2.7.7.4  sulfate adenylyltransferase

Genes in model organisms:
- Mycobacterium tuberculosis H37Rv: Rv1286
- Pseudomonas aeruginosa PAO1: cysN

Cross-references:
- COG: COG2895 COG0529
- GO: 0004781 0004020

References:
- Pinto R et al. The Mycobacterium tuberculosis cysD and cysNC genes form a stress-induced operon that encodes a tri-functional sulfate-activating complex. Microbiology 150:1681-6 (2004) doi:10.1099/mic.0.26894-0
